# PARP9
Organism: Homo sapiens
Identifier: Q8IXQ6
Protein name: Protein mono-ADP-ribosyltransferase PARP9

Regulation collected from pathway and interaction resources:
PARP14 (Protein mono-ADP-ribosyltransferase PARP14) represses transcription of PARP9 [GOA; PMID 27796300]
Binding partners, no direction known: DTX3L [HINT, HPRD; PMID 12670957, 28525742, 32948590, 33961781, 35037691]

Intercellular roles and location: intracellular